Relations of Homo sapiens ACADSB in KEGG, through Pathway Commons
The pairs below are inferred automatically from reactions and complexes. Any citations are for those, not for the pair itself.

ACADSB catalyses a step that follows the step catalysed by CH25H; FADS2; GPD2; HMOX1; HMOX2; RETSAT; SCD5; SRD5A3.
ACADSB catalyses a step that precedes the step catalysed by CH25H; FADS2; GPD2 [PMID 1047780, 8549872, 8973539, 9469587, 9819701, 10407780 and 2 more]; RETSAT; SCD5; SRD5A3.